8-hydroxyeicosatetraenoic acid
Rattus norvegicus, Comparative Toxicogenomics Database, MeSH C047628

8-hydroxyeicosatetraenoic acid results in increased activity of protein:
- Ppara (PMID 10403814)
